Reaction: dTDP-4-amino-2,4-dideoxy-beta-L-xylose:2-oxoglutarate aminotransferase
KEGG reaction R11475

Equation:
dTDP-4-amino-2,4-dideoxy-beta-L-xylose + 2-Oxoglutarate <=> dTDP-4-oxo-2-deoxy-beta-L-xylose + L-Glutamate

Compounds:
  L-Glutamate (C00025, C5H9NO4)
  2-Oxoglutarate (C00026, C5H6O5)
  dTDP-4-oxo-2-deoxy-beta-L-xylose (C21353, C15H22N2O14P2)
  dTDP-4-amino-2,4-dideoxy-beta-L-xylose (C21354, C15H25N3O13P2)

Substrate-product pairs:
  L-Glutamate / 2-Oxoglutarate (RC00006)
  dTDP-4-oxo-2-deoxy-beta-L-xylose / dTDP-4-amino-2,4-dideoxy-beta-L-xylose (RC01514)

Pathways:
  Polyketide sugar unit biosynthesis (map00523)
  Biosynthesis of secondary metabolites (map01110)

Enzymes:
  (EC 2.6.1.-)

Orthologs:
  dTDP-4-amino-4,6-dideoxy-D-glucose/dTDP-4-amino-2,4-dideoxy-beta-L-xylose transaminase (calS13, atmS13, K21328)
